Transport Outer Membrane in Escherichia coli O83:H1 str. NRG 857C
Subsystem of iNRG857_1313, a genome-scale metabolic model of Escherichia coli O83:H1 str. NRG 857C. It holds 1 reaction and 4 genes.

reaction | equation | compartment | EC | gene rule | PMID
SALCHS4FEtonex: Salmochelin S4 Fe III transport via ton system extracellular | H+ [periplasm] + Salmochelin-S4-Fe-III [extracellular space] → H+ [cytosol] + Salmochelin-S4-Fe-III [periplasm] | several | - | NRG857_10945 and NRG857_06430 and NRG857_14905 and NRG857_14910 | -

Genes: NRG857_10945, NRG857_06430, NRG857_14905, NRG857_14910